Organism: Alcanivorax borkumensis (strain ATCC 700651 / DSM 11573 / NCIMB 13689 / SK2)

Sub-pathway: L-glutamate 5-semialdehyde from L-glutamate
Step 1 of 2: Glutamate 5-kinase, gene proB (ABO_0455), UniProt Q0VSE5, EC 2.7.2.11
  L-glutamate + ATP = L-glutamyl 5-phosphate + ADP [RHEA:14877]
  Location: Cytoplasm
  Function: Catalyzes the transfer of a phosphate group to glutamate to form L-glutamate 5-phosphate.
  Evidence for the pathway: by sequence model
Step 2 of 2: Gamma-glutamyl phosphate reductase, gene proA (ABO_1951), UniProt Q0VN49, EC 1.2.1.41
  L-glutamate 5-semialdehyde + phosphate + NADP(+) = L-glutamyl 5-phosphate + NADPH + H(+) [RHEA:19541]
  Location: Cytoplasm
  Function: Catalyzes the NADPH-dependent reduction of L-glutamate 5-phosphate into L-glutamate 5-semialdehyde and phosphate. The product spontaneously undergoes cyclization to form 1-pyrroline-5-carboxylate.
  Evidence for the pathway: by sequence model

Pathway: L-proline biosynthesis (amino-acid biosynthesis) in Alcanivorax borkumensis (strain ATCC 700651 / DSM 11573 / NCIMB 13689 / SK2).
